# ATP:alpha-D-glucose 6-phosphotransferase
KEGG reaction R01786

## Equation
ATP + alpha-D-Glucose <=> ADP + alpha-D-Glucose 6-phosphate

## Compounds
  ATP (C00002, C10H16N5O13P3)
  ADP (C00008, C10H15N5O10P2)
  alpha-D-Glucose (C00267, C6H12O6)
  alpha-D-Glucose 6-phosphate (C00668, C6H13O9P)

## Substrate-product pairs
  ATP / ADP (RC00002)
  alpha-D-Glucose / alpha-D-Glucose 6-phosphate (RC00017)

## Pathways
  Glycolysis / Gluconeogenesis (map00010)
  Galactose metabolism (map00052)
  Amino sugar and nucleotide sugar metabolism (map00520)
  Metabolic pathways (map01100)
  Biosynthesis of secondary metabolites (map01110)
  Microbial metabolism in diverse environments (map01120)
  Carbon metabolism (map01200)
  Biosynthesis of nucleotide sugars (map01250)

## Modules
  Glycolysis (Embden-Meyerhof pathway), glucose => pyruvate (M00001)
  UDP-Glc biosynthesis, Glc => UDP-Glc (M00549)

## Enzymes
  hexokinase (EC 2.7.1.1)
  glucokinase (EC 2.7.1.2)

## Orthologs
  hexokinase (HK, K00844): human HK1, HK2, HK3, HKDC1; budding yeast GLK1, EMI2, HXK1, HXK2, NGK1; Arabidopsis HXK3, HKL1, HXK2, ATHXK4, HXK1, HKL3
  glucokinase (glk, K00845): E. coli glk
  glucokinase (GCK, K12407): human GCK
  glucokinase (glk, K25026)
